Cenpv mouse PMID:34764261
GO-CAM causal activity model. Organism: Mus musculus.
Gene products: Cenpv

Activities:
1. activity of Cenpv [mutant phenotype: PMID 34764261]
   is causally upstream of or within chromosome segregation [mutant phenotype: PMID 34764261]

2. activity of Cenpv [mutant phenotype: PMID 34764261]
   is causally upstream of or within spindle assembly [mutant phenotype: PMID 34764261]

3. activity of Cenpv [direct assay: PMID 34764261]
   occurs in: microtubule organizing center [PMID 34764261]

4. activity of Cenpv [direct assay: PMID 34764261]
   occurs in: chromosome, centromeric region [PMID 34764261]

5. activity of Cenpv [direct assay: PMID 34764261]
   occurs in: spindle microtubule [PMID 34764261]

6. activity of Cenpv [mutant phenotype: PMID 34764261]
   is causally upstream of or within step 7 (meiotic metaphase I) [mutant phenotype: PMID 34764261]

7. meiotic metaphase I
   occurs in: oocyte [PMID 34764261]

8. activity of Cenpv [mutant phenotype: PMID 34764261]
   is causally upstream of or within step 9 (polar body extrusion after meiotic divisions) [mutant phenotype: PMID 34764261]

9. polar body extrusion after meiotic divisions
   occurs in: oocyte [PMID 34764261]

10. activity of Cenpv [mutant phenotype: PMID 34764261]
   is causally upstream of or within meiotic metaphase chromosome alignment [mutant phenotype: PMID 34764261]

11. activity of Cenpv [mutant phenotype: PMID 34764261]
   is causally upstream of or within kinetochore assembly [mutant phenotype: PMID 34764261]

12. microtubule binding, enabled by Cenpv [direct assay: PMID 34764261]